A biochemical reaction

[Equation]
Sirohydrochlorin + Nickel(2+) <=> Nickel-sirohydrochlorin + 2 H+

[Compounds]
H+ (C00080, H)
Sirohydrochlorin (C05778, C42H46N4O16)
Nickel(2+) (C19609, Ni)
Nickel-sirohydrochlorin (C21510, C42H44N4NiO16)

[Substrate-product pairs]
Sirohydrochlorin / Nickel-sirohydrochlorin (RC01012)

[Pathways]
Porphyrin metabolism (map00860)
Metabolic pathways (map01100)
Biosynthesis of secondary metabolites (map01110)
Microbial metabolism in diverse environments (map01120)
Biosynthesis of cofactors (map01240)

[Modules]
Coenzyme F430 biosynthesis, sirohydrochlorin => coenzyme F430 (M00836)

Name of this reaction: Ni-sirohydrochlorin nickel-lyase (sirohydrochlorin-forming)
KEGG reaction R11626

[Enzymes]
sirohydrochlorin nickelchelatase (EC 4.99.1.11)

[Orthologs]
sirohydrochlorin cobalto/nickelchelatase (cfbA, K22011)

[Comment]
nickel chelatase

[Cross-references]
RHEA: 52799
